# rxrba, retinoid x receptor, beta a (Danio rerio)

Lipid-related gene in the LIPID MAPS Proteome Database (LMP011479). Gene ID 30530. UniProt Q7SYN5.

Synonyms: RXR; RXRA; rxrb; rxre; NR2B2-A; wu:fb93c09; etID309733.19
Similarity: Belongs to the nuclear hormone receptor family.
Similarity: Contains nuclear receptor DNA-binding domain.
GO function: sequence-specific DNA binding (IEA); sequence-specific DNA binding transcription factor activity (IEA); steroid hormone receptor activity (IEA); zinc ion binding (IEA)
GO process: transcription, DNA-templated (IEA)
GO component: nucleus (IEA)
Domains: Nuclear hormone receptor, ligand-binding; Nuclear hormone receptor, ligand-binding, core; Nuclear/hormone receptor activator site AF-1; Retinoid X receptor/HNF4; Steroid hormone receptor; Zinc finger, NHR/GATA-type; Zinc finger, nuclear hormone receptor-type